Relations of Homo sapiens VPS29 in Comparative Toxicogenomics Database, through Pathway Commons
Gene-to-gene relations here were derived automatically, often by joining two papers through a shared chemical. They need not mean that one gene acts on the other.

VPS29 has its expression controlled by FGF2 [PMID 37664457].
VPS29 has its state changed by AQP7 [PMID 11972053, 32406909]; AQP9 [PMID 11972053, 19341753, 32406909]; AS3MT [PMID 28537708, 32406909]; CTSL [PMID 23968587, 32406909]; GSTO1 [PMID 16930657, 32406909]; PNP [PMID 12928150, 19248796, 32406909]; SLCO1B1 [PMID 16479312, 32406909].
VPS29 is affected by 1-chloro-2,4-dinitrobenzene; Bisphenol B [PMID 34186270]; CH-223191 [PMID 28655636]; L-methionine [PMID 17116298]; Resveratrol [PMID 23557933]; aflatoxin B1 [PMID 27153756]; aristolochic acid A [PMID 33212167]; arsenite(3-) [PMID 32406909]; benzo[a]pyrene [PMID 21632981, 21839799, 22228805]; bisphenol A [PMID 29275510, 33221593, 37567409]; chloropicrin [PMID 26352163]; dicrotophos [PMID 28302478]; disodium selenite [PMID 18175754]; doxorubicin [PMID 29803840]; homocysteine [PMID 17116298]; ivermectin [PMID 32959892]; ozone [PMID 35430440]; perfluorooctanoic acid [PMID 22609092]; sodium arsenite [PMID 30528433]; sodium dodecyl sulfate [PMID 21469165]; valproic acid [PMID 15901671, 23179753, 25979313].
VPS29 is in a complex with G3BP1.